Compound: (2E)-3-[(3aS,4S,5R,7aS)-5-Hydroxy-7a-methyl-1-oxooctahydro-1H-inden-4-yl]prop-2-enoyl-CoA
KEGG compound C23004
Also called: (E)-5OH-HIPE-CoA

Properties:
- Formula: C34H52N7O19P3S
- Exact mass: 987.2252
- Mol weight: 987.80

Reactions:
- 3-[(3aS,4S,5R,7aS)-5-Hydroxy-7a-methyl-1-oxooctahydro-1H-inden-4-yl]propanoyl-CoA + Acceptor <=> (2E)-3-[(3aS,4S,5R,7aS)-5-Hydroxy-7a-methyl-1-oxooctahydro-1H-inden-4-yl]prop-2-enoyl-CoA + Reduced acceptor (R13476, EC 1.3.99.-)
- (2E)-3-[(3aS,4S,5R,7aS)-5-Hydroxy-7a-methyl-1-oxooctahydro-1H-inden-4-yl]prop-2-enoyl-CoA + H2O <=> 3-[(3aS,4S,5R,7aS)-5-Hydroxy-7a-methyl-1-oxooctahydro-1H-inden-4-yl]-3-hydroxypropanoyl-CoA (R13477, EC 4.2.1.-)

Pathways:
- Steroid degradation (map00984)
- Microbial metabolism in diverse environments (map01120)

Cross-references:
- PubChem: 507530364
